Pathway figure: Does Brown Fat Protect Against Diseases of Aging?
Paper: PMC2818667
